(24E)-4alpha-carboxy-stigmasta-7,24(241)-dien-3beta-ol (cpd45758) in ModelSEED biochemistry

formula C30H47O3, charge -1, mass 455.699; SMILES C/C=C(\CC[C@@H](C)[C@H]1CC[C@H]2C3=CC[C@H]4[C@H](C(=O)[O-])[C@@H](O)CC[C@]4(C)[C@H]3CC[C@]12C)C(C)C; InChIKey PLFNGFVQAIAQFS-ZKLPXAHTSA-M

MetaCyc CPD-24189

Formed in:
- O2 + H+ + 2 FERROCYTOCHROME-B5 + (24E)-4alpha-formyl-stigmasta-7,24(241)-dien-3beta-ol <=> H2O + 2 FERRICYTOCHROME-B5 + (24E)-4alpha-carboxy-stigmasta-7,24(241)-dien-3beta-ol (rxn57878)
- 3 O2 + 5 H+ + 6 FERROCYTOCHROME-B5 + (24E)-24-ethylidenelophenol <=> 4 H2O + 6 FERRICYTOCHROME-B5 + (24E)-4alpha-carboxy-stigmasta-7,24(241)-dien-3beta-ol (rxn58654)
Consumed in:
- NAD + (24E)-4alpha-carboxy-stigmasta-7,24(241)-dien-3beta-ol <=> NADH + CO2 + isoavenastenone (rxn59526)